TRNA modification in Pseudomonas putida (strain ATCC 47054 / DSM 6125 / CFBP 8728 / NCIMB 11950 / KT2440)

Class: tRNA modification

Member: tRNA-cytidine(32) 2-sulfurtransferase, gene ttcA (PP_1641), UniProt Q88MD2, EC 2.8.1.-
  cytidine(32) in tRNA + S-sulfanyl-L-cysteinyl-[cysteine desulfurase] + AH2 + ATP => 2-thiocytidine(32) in tRNA + L-cysteinyl-[cysteine desulfurase] + A + AMP + diphosphate + H(+) [RHEA:57048]
  Cofactors: Mg(2+), [4Fe-4S] cluster
  Location: Cytoplasm
  Evidence for the pathway: by sequence model
